MEN91507
Homo sapiens, Comparative Toxicogenomics Database, MeSH C471346

Interactions in context:
- MEN91507 inhibits the reaction [Leukotriene C4 binds to CYSLTR1 protein] (PMID 11996896)
- MEN91507 inhibits the reaction [Leukotriene D4 binds to CYSLTR1 protein] (PMID 11996896)
